Drug: Colestipol hydrochloride (USP)
KEGG drug D02113
Also called: Colestid (TN)

## Efficacy
Antihyperlipidemic, Bile acid sequestrant

## Diseases
hypercholesterolemia

## Targets
Bile acid

## Interactions
Drug interaction

## Class
Hypolipidemic agent
DG01946  Hypolipidemic agent
DG01945  Bile acid sequestrant

## Classification
Anatomical Therapeutic Chemical (ATC) classification > C CARDIOVASCULAR SYSTEM > C10 LIPID MODIFYING AGENTS > C10A LIPID MODIFYING AGENTS, PLAIN > C10AC Bile acid sequestrants > C10AC02 Colestipol
USP drug classification > Cardiovascular Agents > Dyslipidemics, Other > Colestipol
Drug groups > Hypolipidemic agent > DG01946  Hypolipidemic agent > DG01945  Bile acid sequestrant > DG00359  Colestipol
Drug classes > Cardiovascular agent > DG01946  Hypolipidemic agent

## Comment
bile acid-binding resin
ATC code: C10AC02
Chemical structure group: DG00359
Product (DG00359): D02113<US>

## Cross-references
CAS: 37296-80-3
PubChem: 7849174
ChEBI: 59602
» Japanese version   » Back
